GULP1 (GULP, engulfment adaptor PTB domain containing 1)
Signalling relations curated in SPIKE. Organism: Homo sapiens.

Interacts with: ITGB2 [PMID 12606711]; ITGB3 [PMID 12606711]; ITGB7 [PMID 12606711]; ITGB1 [PMID 12606711]